Suggested model for the interactions of soluble urate– and monosodium urate crystal–driven inflammation in gout and comorbidities
Urate‐induced immune programming: Consequences for gouty arthritis and hyperuricemia. Georgiana Cabău, et al. Immunol Rev. 2020 Mar;294(1):92-105. PMC7065123, F3

Suggested model for the interactions of soluble urate– and monosodium urate crystal–driven inflammation in gout and comorbidities. Soluble urate primes circulating monocytes acting through upregulation of the Pras40‐Akt‐mTOR pathway with upregulation of IL‐1β and specific downregulation of IL‐1Ra. Supra‐saturated serum urate leads to crystallization of urate into MSU and deposition of crystals in tissues which drives resident macrophage activation, tissue damage, and release of DAMPs and more urate. During a gout attack, circulating monocytes arrive at the site of tissue inflammation where, upon contact with MSU crystals, they become activated. Monocytes already primed by serum urate can readily secrete IL‐1β after encountering DAMPs and MSU crystals, which activate the inflammasome and processing of pro‐IL‐1β. This leads to enhanced IL‐1β secretion and pyroptosis in the context of low IL‐1Ra antagonism. Non‐primed circulating monocytes could potentially also become primed upon MSU crystal encounter. Upon tissue damage and pyroptosis, more urate is released which can further prime new monocytes, perpetuating inflammation and tissue damage during a gout flare. In the circulation, primed monocytes can readily secrete IL‐1β in response to second activation by stimuli, shifting the immune response toward pro‐inflammation with long‐term predisposition for comorbidities. Akt: protein kinase B; mTOR: mammalian target of rapamycin; IL: interleukin; MSU: monosodium urate; DAMPs: damage‐associated molecular patterns
